EC 2.7.7.71: D-glycero-alpha-D-manno-heptose 1-phosphate guanylyltransferase

Class: Transferases (EC 2.-.-.-) > Transferring phosphorus-containing groups (EC 2.7.-.-) > Nucleotidyltransferases (EC 2.7.7.-)
Reaction catalysed:
- D-glycero-alpha-D-manno-heptose 1-phosphate + GTP + H(+) = GDP-D-glycero-alpha-D-manno-heptose + diphosphate
Rhea reactions: D-glycero-alpha-D-manno-heptose 1-phosphate + GTP + H(+) = GDP-D-glycero-alpha-D-manno-heptose + diphosphate (RHEA:27461)
Comments:
- The enzyme is involved in biosynthesis of GDP-D-glycero-alpha-D-manno-heptose, which is required for assembly of S-layer glycoprotein in some Gram-positive bacteria.
Pathways recorded on its proteins:
- Nucleotide-sugar biosynthesis; GDP-D-glycero-alpha-D-manno-heptose biosynthesis; GDP-D-glycero-alpha-D-manno-heptose from D-glycero-alpha-D-manno-heptose 7-phosphate (2)
- Cell surface structure biogenesis; S-layer biogenesis (1)
- Capsule biogenesis; capsule polysaccharide biosynthesis (1)

Swiss-Prot proteins (2 in 2 organisms):
- Aneurinibacillus thermoaerophilus: hddC (Q9AGY6)
- Campylobacter jejuni subsp. jejuni serotype O:2 (strain ATCC 700819 / NCTC 11168): hddC (Q0P8J1)
